CPD-17125 (cpd37043) in ModelSEED biochemistry

formula C23H37N2O9PRS, charge -2; SMILES *[NH2+][C@@H](COP(=O)([O-])OCC(C)(C)[C@@H](O)C(=O)NCCC(=O)NCCSC(=O)CC(=O)/C=C/C(C)=C/C(C)CC)C(*)=O

Synonyms: a (4E,6E)-6,8-dimethyl-3-oxodeca-4,6-dienoyl-ACP; a 6,8-dimethyl-3-oxo-4,6-decadienoyl-ACP; a 6,8-dimethyl-3-oxo-4,6-decadienoyl-[acp]; a 6,8-dimethyl-3-oxodeca-4,6-dienoyl-ACP

MetaCyc CPD-17125

Formed in:
- 4 NADPH + 2 S-Adenosyl-L-methionine + Acetyl-CoA + 5 H+ + 4 Malonyl-CoA + ACP <=> 3 H2O + 4 NADP + 5 CoA + 4 CO2 + 2 S-Adenosyl-homocysteine + CPD-17125 (rxn42146)
Consumed in:
- ATP + L-Tyrosine + CPD-17125 <=> PPi + AMP + ACP + pretenellin A (rxn43018)